# Fortimicin AP
KEGG compound C17975

Properties:
* Formula: C14H30N4O5
* Exact mass: 334.2216
* Mol weight: 334.4118

Cross-references:
* PubChem: 96024195
* ChEBI: 81426
* NIKKAJI: J129.515B
